A human disease entry

[Genes]
* APOE (apolipoprotein E)

This disease is Sea-blue histiocyte disease.
KEGG disease H01168
Category: Inherited metabolic disorder

Sea-blue histiocyte disease is a clinical entity characterized by splenomegaly, mild purpura secondary to thrombocytopenia, and most often with a relatively prolonged benign course. Numerous sea-blue histiocytes are observed in many organs including the bone marrow, liver, and spleen. This disorder is classified as either primary or secondary; most cases are secondary to lipid metabolic diseases. A mutation in the APOE gene has been reported.

[Classification]
* Human diseases in ICD-11 classification > 14 Diseases of the skin > Disorders of the skin of uncertain or unpredictable malignant potential > EK92  Histiocytoses of uncertain malignant potential

[Comment]
* Most cases of sea-blue histiocytosis are secondary to lipid metabolic diseases, such as Niemann-Pick disease [DS:H00136], Fabry disease [DS:H00125], or ceroid strage diseases.

[Cross-references]
* ICD-11: EK92
* MeSH: D012618
* OMIM: 269600

[References]
* Bigorgne C et al. Sea-blue histiocyte syndrome in bone marrow secondary to total parenteral nutrition. Leuk Lymphoma 28:523-9 (1998) PMID:9613982
* Suzuki O and Abe M. Secondary sea-blue histiocytosis derived from Niemann-Pick disease. J Clin Exp Hematop 47:19-21 (2007) doi:10.3960/jslrt.47.19
* Faivre L et al. Variable expressivity of the clinical and biochemical phenotype associated with the apolipoprotein E p.Leu149del mutation. Eur J Hum Genet 13:1186-91 (2005) doi:10.1038/sj.ejhg.5201480
* Nguyen TT et al. Familial splenomegaly: macrophage hypercatabolism of lipoproteins associated with apolipoprotein E mutation [apolipoprotein E (delta149 Leu)]. J Clin Endocrinol Metab 85:4354-8 (2000) doi:10.1210/jcem.85.11.6981
